FFAR3, free fatty acid receptor 3 (Macaca mulatta)

Lipid-related gene in the LIPID MAPS Proteome Database (LMP014104). Gene ID 708732. UniProt F6W3J7.

Alternate names: free fatty acid receptor 3;
Map Location: chromosome:19
Similarity: Belongs to the G-protein coupled receptor 1 family.
GO function: G-protein coupled receptor activity (IEA)
GO process: adenylate cyclase-inhibiting G-protein coupled receptor signaling pathway (IEA); positive regulation of action potential (IEA); regulation of heart rate by chemical signal (IEA)
GO component: integral component of membrane (IEA)
Domains: GPCR, rhodopsin-like, 7TM; G protein-coupled receptor 40-related receptor; G protein-coupled receptor, rhodopsin-like